Organism: Hamiltonella defensa subsp. Acyrthosiphon pisum (strain 5AT)

Sub-pathway: D-glycero-alpha-D-manno-heptose 7-phosphate and D-glycero-beta-D-manno-heptose 7-phosphate from sedoheptulose 7-phosphate
Step 1 of 1: Phosphoheptose isomerase, gene gmhA (HDEF_2106), UniProt C4K7X8, EC 5.3.1.28
  2 D-sedoheptulose 7-phosphate = D-glycero-alpha-D-manno-heptose 7-phosphate + D-glycero-beta-D-manno-heptose 7-phosphate [RHEA:27489]
  Cofactors: Zn(2+)
  Location: Cytoplasm
  Function: Catalyzes the isomerization of sedoheptulose 7-phosphate in D-glycero-D-manno-heptose 7-phosphate.
  Evidence for the pathway: by sequence model

Pathway: D-glycero-D-manno-heptose 7-phosphate biosynthesis (carbohydrate biosynthesis) in Hamiltonella defensa subsp. Acyrthosiphon pisum (strain 5AT).
